Reaction: H2O + (R)-3-((R)-3-Hydroxybutanoyloxy)butanoate <-> 2 (R)-3-Hydroxybutanoate (SABIO-RK)

Acidovorax sp. sa1: hydroxybutyrate-dimer hydrolase (EC 3.1.1.22), Q9F1T8. Source: Roles of poly(3-hydroxybutyrate) depolymerase and 3HB-oligomer hydrolase in bacterial PHB metabolism (PMID 15170237).
  H2O + (R)-3-((R)-3-Hydroxybutanoyloxy)butanoate => (R)-3-Hydroxybutanoate; rate law Michaelis-Menten; pH 8, 30 °C; concentration(unknown compound) 0.025 mg/ml, Km((R)-3-((R)-3-Hydroxybutanoyloxy)butanoate) 0.0007 M, concentration((R)-3-((R)-3-Hydroxybutanoyloxy)butanoate) 0.0001 to 0.002 M, Vmax 0.003667 mol s^-1 g^-1
Acidovorax sp. sa1: poly(3-hydroxybutyrate) depolymerase (EC 3.1.1.75). Source: Roles of poly(3-hydroxybutyrate) depolymerase and 3HB-oligomer hydrolase in bacterial PHB metabolism (PMID 15170237).
  H2O + (R)-3-((R)-3-Hydroxybutanoyloxy)butanoate => (R)-3-Hydroxybutanoate; rate law Michaelis-Menten; pH 7.5, 30 °C; concentration(unknown compound) 0.025 mg/ml, Vmax 0.0001667 mol s^-1 g^-1, Km((R)-3-((R)-3-Hydroxybutanoyloxy)butanoate) 0.0041 M, concentration((R)-3-((R)-3-Hydroxybutanoyloxy)butanoate) 0.0001 to 0.002 M
Burkholderia pickettii: hydroxybutyrate-dimer hydrolase (EC 3.1.1.22), Q9X6X9. Source: Roles of poly(3-hydroxybutyrate) depolymerase and 3HB-oligomer hydrolase in bacterial PHB metabolism (PMID 15170237).
  H2O + (R)-3-((R)-3-Hydroxybutanoyloxy)butanoate => (R)-3-Hydroxybutanoate; rate law Michaelis-Menten; pH 8, 30 °C; concentration(unknown compound) 0.025 mg/ml, Km((R)-3-((R)-3-Hydroxybutanoyloxy)butanoate) 0.00061 M, Vmax 0.00045 mol s^-1 g^-1, concentration((R)-3-((R)-3-Hydroxybutanoyloxy)butanoate) 0.0001 to 0.002 M
Cupriavidus necator: hydroxybutyrate-dimer hydrolase (EC 3.1.1.22), phaZ2 (Q0K9H3). Source: Roles of poly(3-hydroxybutyrate) depolymerase and 3HB-oligomer hydrolase in bacterial PHB metabolism (PMID 15170237).
  (R)-3-((R)-3-Hydroxybutanoyloxy)butanoate + H2O => (R)-3-Hydroxybutanoate; rate law Michaelis-Menten; recombinant; pH 8, 30 °C; concentration((R)-3-((R)-3-Hydroxybutanoyloxy)butanoate) 0.0001 to 0.002 M, concentration(unknown compound) 0.025 mg/ml, Km((R)-3-((R)-3-Hydroxybutanoyloxy)butanoate) 0.00035 M, Vmax 0.0013 mol s^-1 g^-1